# Paeonolide
KEGG compound C10715

Properties
* Formula: C20H28O12
* Exact mass: 460.1581
* Mol weight: 460.43

Cross-references
* CAS: 72520-92-4
* PubChem: 12898
* KNApSAcK: C00002705
* NIKKAJI: J467.039F
